Pathway figure: YAP regulation in early stages of prostate cancer
Paper: The Hippo Pathway in Prostate Cancer. Omar Salem, et al. Cells. 2019 Apr;8(4):370. PMC6523349, Figure 3
Text mining of the figure suggests these Homo sapiens genes: FRMD6, NF2, LATS1, MST1, ETV1, ERG

Caption: Mechanisms of YAP regulation in early stages of prostate cancer. a. Heat shock protein 27 (Hsp27) induces MST1 ubiquitin-mediated degradation, which in turn causes LATS1 and MOB1 dephosphorylation and thereby inactivation, consequently inducing YAP nuclear translocation []. b. Two different mechanisms were proposed by which polarity protein (Par3) regulates YAP; (1) Par3 inhibits YAP activity through inducing the recruitment of Neurofibromatosis type 2 (NF2/Merlin) and LATS1 to the membrane. As a result, LATS1 is activated, which induces YAP phosphorylation and cytoplasmic retention []. (2) Par3 induces YAP activation through the dissociation of kidney- and brain-expressed protein (KIBRA) from its canonical complex (KIBRA/NF2/ FERM domain-containing protein 6 (FRDM6)) and drives the recruitment of KIBRA to the Par3/aPKC/KIBRA complex. Thus, the interaction between KIBRA and LATS1 is disrupted, which induces LATS1 dephosphorylation and thereby YAP activation []. c. E26 transformation-specific (ETS) transcription factors trigger YAP induction. (1) ETS-regulated gene (ERG) activation drives YAP activation in old aged mice. ERG induces YAP and TEAD4 promoter activity and thereby triggers YAP target gene expression []. (2) ETS translocation variant 1 (ETV1) drives YAP activation by recruiting lysine specific demethylase (JMJD2A) to the YAP promoter [].
